Homeodomain interacting protein kinase family
Organism: Homo sapiens
Source: HGNC, mainclass

Members (4):
HIPK1, HIPK2, HIPK3, HIPK4